Organism: Homo sapiens
EC: 1.8.1.7
Location: Isoform Cytoplasmic:Cytoplasm
General function: Involved in oxidoreductase activity
Specific function: Maintains high levels of reduced glutathione in the cytosol.
Domains: Pyr_redox (PF00070), Pyr_redox_2 (PF07992), Pyr_redox_dim (PF02852)

## Reactions
reaction R00094 (experimental data)
reaction R00115 (experimental data)

## Associated metabolites
L-Glutamic acid; Oxidized glutathione; Glutathione (PMID 17303537, 17327255, 17338281, 17369902, 17512104); NADPH; NADP; FAD; 3-Deoxy-D-glycero-D-galacto-2-nonulosonic acid; NAD; NADH; Carmustine (PMID 10378469, 12477282, 1312851, 1394620, 15104113, 15321730, 3806383, 6094175); Hydrogen Ion

## Pathways
2-Hydroxyglutric Aciduria (D And L Form) (SMP00136); 4-Hydroxybutyric Aciduria/Succinic Semialdehyde Dehydrogenase Deficiency (SMP00243); 5-oxoprolinase deficiency (SMP00500); 5-Oxoprolinuria (SMP00143); Gamma-glutamyl-transpeptidase deficiency (SMP00501); Gamma-Glutamyltransferase Deficiency (SMP00183); Glutamate Metabolism (SMP00072); Glutathione metabolism (map00480); Glutathione metabolism (map00480); Glutathione Synthetase Deficiency (SMP00337); Homocarnosinosis (SMP00385); Hyperinsulinism-Hyperammonemia Syndrome (SMP00339); Succinic semialdehyde dehydrogenase deficiency (SMP00567)

## Gene Ontology
Biological process: spermatogenesis; glutathione metabolic process; cell redox homeostasis; nucleobase-containing small molecule interconversion
Cellular component: cytosol; mitochondrion
Component: cell part; intracellular part; cytoplasm
Function: binding; nucleotide binding; catalytic activity; nucleoside binding; purine nucleoside binding; adenyl nucleotide binding; oxidoreductase activity; fad or fadh2 binding; nadp or nadph binding; oxidoreductase activity, acting on a sulfur group of donors; disulfide oxidoreductase activity; peptide disulfide oxidoreductase activity; glutathione disulfide oxidoreductase activity; glutathione-disulfide reductase activity
Molecular function: electron carrier activity; NADP binding; flavin adenine dinucleotide binding; glutathione binding; glutathione-disulfide reductase activity
Process: metabolic process; cellular process; cellular metabolic process; oxidation reduction; cellular homeostasis; cell redox homeostasis; peptide metabolic process; glutathione metabolic process

## References
PMID 15489334, PMID 15592455, PMID 16421571, PMID 2185014, PMID 10708558, PMID 7060551, PMID 923580, PMID 7334521, PMID 3656429, PMID 8626496, PMID 9174360, PMID 9546215

Protein: Glutathione reductase, mitochondrial (gene GSR, UniProt P00390, HMDBP00196, locus 8p21.1); also called GR, GRase